2-O-(3'hydroxy)geranyl-3-O-geranyl-sn-glycero-1-phospho-myo-inositol (cpd15816) in ModelSEED biochemistry

formula C49H84O12P, charge -1, mass 895.0

BiGG 3hdggpi

Formed in:
- L-Inositol + CDP-2-O-(3'-hydroxy)geranyl-3-O-geranyl-sn-glycerol <=> CMP + H+ + 2-O-(3'hydroxy)geranyl-3-O-geranyl-sn-glycero-1-phospho-myo-inositol (rxn10461)
Consumed in:
- 7 NADPH + 7 H+ + 2-O-(3'hydroxy)geranyl-3-O-geranyl-sn-glycero-1-phospho-myo-inositol <=> 7 NADP + 2-O-(3'-hydroxyl)phytanyl-3-O-phytanyl-sn-glycero-1-phospho-myo-inositol (rxn10555)